1-(1Z-octadecenyl)-sn-glycero-3-phosphoethanolamine + (4Z,7Z,10Z,13Z,16Z,19Z)-docosahexaenoyl-CoA = 1-(1Z-octadecenyl)-2-(4Z,7Z,10Z,13Z,16Z,19Z-docosahexaenoyl)-sn-glycero-3-phosphoethanolamine + CoA
Rhea reaction RHEA:87443

Participants:
- 1-(1Z-octadecenyl)-sn-glycero-3-phosphoethanolamine [1-(1Z-octadecenyl)-sn-glycero-3-phosphoethanolamine zwitterion]: CHEBI:229972; formula C23H48NO6P, charge 0; SMILES CCCCCCCCCCCCCCCC/C=C\OC[C@@H](O)COP(=O)([O-])OCC[NH3+]
- (4Z,7Z,10Z,13Z,16Z,19Z)-docosahexaenoyl-CoA [(4Z,7Z,10Z,13Z,16Z,19Z)-docosahexaenoyl-CoA(4−)]: CHEBI:74298; formula C43H62N7O17P3S, charge -4; SMILES CC/C=C\C/C=C\C/C=C\C/C=C\C/C=C\C/C=C\CCC(=O)SCCNC(=O)CCNC(=O)[C@H](O)C(C)(C)COP(=O)([O-])OP(=O)([O-])OC[C@H]1O[C@@H](n2cnc3c(N)ncnc32)[C@H](O)[C@@H]1OP(=O)([O-])[O-]
- 1-(1Z-octadecenyl)-2-(4Z,7Z,10Z,13Z,16Z,19Z-docosahexaenoyl)-sn-glycero-3-phosphoethanolamine [1-(1Z-octadecenyl)-2-(4Z,7Z,10Z,13Z,16Z,19Z-docosahexaenoyl)-sn-glycero-3-phosphoethanolamine zwitterion]: CHEBI:78263; formula C45H78NO7P, charge 0; SMILES CC/C=C\C/C=C\C/C=C\C/C=C\C/C=C\C/C=C\CCC(=O)O[C@H](CO/C=C\CCCCCCCCCCCCCCCC)COP(=O)([O-])OCC[NH3+]
- CoA [coenzyme A(4−)]: CHEBI:57287; formula C21H32N7O16P3S, charge -4; SMILES CC(C)(COP(=O)([O-])OP(=O)([O-])OC[C@H]1O[C@@H](n2cnc3c(N)ncnc32)[C@H](O)[C@@H]1OP(=O)([O-])[O-])[C@@H](O)C(=O)NCCC(=O)NCCS
Status: approved, chemically balanced.
Specific form of: a 1-O-(1Z-alkenyl)-sn-glycero-3-phosphoethanolamine + an acyl-CoA = a 1-O-(1Z-alkenyl)-2-acyl-sn-glycero-3-phosphoethanolamine + CoA (RHEA:16245)

Literature: PMID:32204912
